Organism: Saccharomyces cerevisiae S288C
Source: Gene Ontology annotations (SGD)

Targets (2):
- YKU70 (S000004897), ATP-dependent DNA helicase YKU70: target of SUMO transferase activity, direct assay, PMID 15738391
- SMC5 (S000005394), DNA repair ATPase SMC5: target of SUMO transferase activity, direct assay, PMID 15738391

Protein: SMC6
Regulator gene: S000004375, DNA repair protein SMC6
